PTEN loss promotes Warburg effect and prostate cancer cell growth by inducing FBP1 degradation
PTEN loss promotes Warburg effect and prostate cancer cell growth by inducing FBP1 degradation. Changze Song, et al. Front Oncol. 2022;12:911466. PMC9552847, F7

A hypothetical model Left: Stabilization of FBP1 protein prevents over-activation of the Warburg effect in normal cells. Right: Aberrant activation of the PI3K/AKT pathway due to deregulation of signaling such as loss of PTEN leads to CDK-dependent phosphorylation and ubiquitination and degradation of FBP1 mediated by SKP2 E3 ubiquitin ligase, thereby leading to abnormal activation of the Warburg effect and cell growth of cancer such as PCa. P letter with circle represents protein phosphorylation.

Possible Homo sapiens genes, matched automatically to the figure's text: FBP1, PTEN, PDK1, SKP2
Possible Mus musculus genes, matched automatically to the figure's text: Fbp1, Pten, Pdk1, Skp2
